A drug group

[Class]
  Antibacterial

This drug group is Tetracycline antibiotic.
KEGG drug group DG01197

[Members]
  Demeclocycline
  D03680  Demeclocycline (USP); Demethylchlortetracycline (JAN)
  D00290  Demeclocycline hydrochloride (USP); Demethylchlortetracycline hydrochloride (JP19)  <JP/US>
  Doxycycline
  D07876  Doxycycline (INN)
  D00307  Doxycycline (USP)  <US>
  D02129  Doxycycline hyclate (USP); Doxycycline hydrochloride hydrate (JP19)  <JP/US>
  D03903  Doxycycline calcium (USP)
  D03904  Doxycycline fosfatex (USAN)
  D07877  Doxycycline hydrochloride
  Chlortetracycline
  D07689  Chlortetracycline (INN)
  D02255  Chlortetracycline hydrochloride (JAN/USP)
  D03477  Chlortetracycline bisulfate (USP)
  D06884  Lymecycline (INN)
  Metacycline
  D04972  Methacycline (USAN); Metacycline (INN)
  D00849  Methacycline hydrochloride (JAN/USP)
  Oxytetracycline
  C06624  Oxytetracycline
  D00205  Oxytetracycline (JAN/USP/INN)
  D01596  Oxytetracycline hydrochloride (JP19/USP)  <JP>
  D05322  Oxytetracycline calcium (USP)
  Tetracycline
  D00201  Tetracycline (JAN/USP/INN)
  D02122  Tetracycline hydrochloride (JP19/USP)  <JP/US>
  D06098  Tetracycline metaphosphate (JAN)
  Minocycline
  D05045  Minocycline (USAN/INN)
  D00850  Minocycline hydrochloride (JP19/USP)  <JP/US>
  Rolitetracycline
  D02282  Rolitetracycline (JAN/USAN/INN)
  D01486  Rolitetracycline nitrate (JAN/USAN)
  D06885  Clomocycline (INN)
  D01079  Tigecycline (JAN/USP)  <JP/US>
  Omadacycline
  D09647  Omadacycline (USAN)
  D09940  Omadacycline tosylate (USAN)  <US>
  Eravacycline
  D10369  Eravacycline (USAN/INN)
  D10421  Eravacycline dihydrochloride (USAN)  <US>
  Sarecycline
  D10666  Sarecycline (USAN/INN)
  D10667  Sarecycline hydrochloride (USAN)  <US>
  Meclocycline
  D02476  Meclocycline (USAN/INN)
  D02477  Meclocycline sulfosalicylate (USP)
  D02899  Amicycline (USAN/INN)
  D03451  Cetocycline hydrochloride (USAN)
  D03681  Demecycline (USAN/INN)
  D04030  Epitetracycline hydrochloride (USP)
  D05184  Nitrocycline (USAN/INN)
  D05796  Sancycline (USAN/INN)

[Comment]
  ATC code: J01AA
